# protein FAM183
KEGG ortholog K25474
Symbol: FAM183

## Genes in model organisms
- Homo sapiens (human): CFAP144
- Drosophila melanogaster (fruit fly): CG32801
- Rattus norvegicus (rat): Cfap144
